Involvement of the PI3K/AKT Intracellular Signaling Pathway in the AntiCancer Activity of Hydroxytyrosol, a Polyphenol from Olea europaea, in Hematological Cells and Implication of HSP60 Levels in Its Anti-Inflammatory Activity
Involvement of the PI3K/AKT Intracellular Signaling Pathway in the AntiCancer Activity of Hydroxytyrosol, a Polyphenol from Olea europaea, in Hematological Cells and Implication of HSP60 Levels in Its Anti-Inflammatory Activity . Alberto M. Parra-Perez, et al. Int J Mol Sci. 2022 Jul;23(13):7053. PMC9266908, F10

Schematic representation of the main molecular events responsible for the anti-cancer and anti-inflammatory capacity of hydroxytyrosol. The incorporation of HT into the cell triggers a profound inhibition of PI3K activity within the AKT/PI3K signaling pathway. This inhibition allows AKT to avoid phosphorylation, keeping its activity intact, generating a series of molecular changes that lead to a decrease in the proliferation and survival of cancer cells together with an increase in cell differentiation and apoptosis. The activity of AKT facilitates the development of the MAPK pathway through MEK1/2/ERK1/2, which together with a decrease in the expression levels of c-Myc and KSR1 favors cell differentiation. In addition, HT reduced the levels of the inactive form of p53, increasing the levels of the active form, as well as those of caspase 9 and induced a decrease in the anti-apoptotic protein Bcl-2, which led to a significant increase in the recognition of apoptosis of cancer cells. In parallel, the significant reduction in inflammation caused by the administration of LPS together with a drastic decrease in the expression levels of HSP60 and SOD after treatment with HT allows us to recognize the important anti-inflammatory activity of this natural polyphenol.
